Pathway figure: CTNND2 involved in the WNT/Beta-catenin pathway
Paper: Roles and regulation of δ-catenin in tumorigenesis and neuronal diseases. Yang Zhang, et al. Front Cell Dev Biol. 2025;13(NA). PMC11983503, F2
Automatic matches of the figure's words to Homo sapiens gene names (unchecked): CDH1, FGFR1, HIF1A, SETD6, PAK4, APC, CTNNB1

Caption: Mechanisms of CTNND2 involved in the WNT/β-catenin pathway. δ-catenin exists in protein complexes with E-cadherin, p120, α-catenin and β-catenin. Increased expression of δ-catenin leads to upregulation and stabilization of its binding partners and can activate the Wnt signaling pathway by increasing the nuclear β-catenin level which in turn can stimulate the activation of TCF/LEF transcriptional targets. In prostate cancer cells, bFGF can phosphorylate the tyrosine residues of δ-catenin mediated by FGFR1, and enhance fragmentation of E-Cadherin, and promote intranuclear redistribution of β-catenin. Nrf2 increases the expression of CTNND2, which regulates the WNT/β-catenin signaling pathway. In the WNT signaling pathway, β-catenin stabilizes and binds to TCF/LEF in the nucleus to regulate target genes; and β-catenin can be phosphorylated and degraded by the GSK-3β protein complex
